Paip2: innate immunity interactions
Curated in InnateDB. Organism: Mus musculus.

- Stat4 interacts with Paip2 (transcriptional regulation; Paip2 dna). chromatin immunoprecipitation array, CD4-positive helper T cell, PMID 19710469